MNXR117903: reaction in the MetaNetX namespace

Reaction: 2-(dihydroxymethyl)furan (MNXM147715) + O2 (MNXM735438) = H(+) (MNXM1) + 2-furoate (MNXM4290) + H2O2 (MNXM732620)
Mass and charge balanced.
EC numbers: 1.1.3

The same reaction in each source database:
- MetaCyc RXN-13100: 2-(dihydroxymethyl)furan + dioxygen => 2-furoate + hydrogen peroxide + H+
- ModelSEED rxn42440: O2 + 2-(dihydroxymethyl)furan = H2O2 + H+ + 2-Furoate
